GnGn-GP (cpd27627) in ModelSEED biochemistry

formula C54H90N6O38, charge 0, mass 1430.0; SMILES CC(=O)N[C@@H]1[C@@H](O)[C@H](O[C@@H]2O[C@H](CO)[C@@H](O[C@@H]3O[C@H](CO[C@H]4O[C@H](CO)[C@@H](O)[C@H](O)[C@@H]4O[C@@H]4O[C@H](CO)[C@@H](O)[C@H](O)[C@H]4NC(C)=O)[C@@H](O)[C@H](O[C@H]4O[C@H](CO)[C@@H](O)[C@H](O)[C@@H]4O[C@@H]4O[C@H](CO)[C@@H](O)[C@H](O)[C@H]4NC(C)=O)[C@@H]3O)[C@H](O)[C@H]2NC(C)=O)[C@@H](CO)O[C@H]1NC(=O)CC([NH3+])C(=O)[O-]; InChIKey UPORYLBXQJDYFC-ICWZTDRPSA-N

Synonyms: GnGn-glycopeptide; N4-{N-acetyl-beta-D-glucosaminyl-(1,2)-alpha-D-mannosyl-(1,3)-[N-acetyl-beta-D-glucosaminyl-(1,2)-alpha-D-mannosyl-(1,6)]-beta-D-mannosyl-(1,4)-N-acetyl-beta-D-glucosaminyl-(1,4)-N-acetyl-beta-D-glucosaminyl}asparagine

MetaCyc N4-N-ACETYL-BETA-D-GLUCOSAMINYL-12

Consumed in:
- GDP-beta-L-fucose + GnGn-GP <=> GDP + 2 H+ + N(4)-{N-acetyl-beta-D-glucosaminyl-(1,2)-alpha-D-mannosyl-(1,3)-[N-acetyl-beta-D-glucosaminyl-(1,2)-alpha-D-mannosyl-(1,6)]-beta-D-mannosyl-(1,4)-N-acetyl-beta-D-glucosaminyl-(1,4)-[alpha-L-fucosyl-(1,3)]-N-acetyl-beta-D-glucosaminyl}asparagine (rxn17566, EC 2.4.1.214)
- GDP-beta-L-fucose + GnGn-GP <=> GDP + 2 H+ + N4-{N-acetyl-beta-D-glucosaminyl-(1,2)-alpha-D-mannosyl-(1,3)-[N-acetyl-beta-D-glucosaminyl-(1,2)-alpha-D-mannosyl-(1,6)]-beta-D-mannosyl-(1,4)-N-acetyl-beta-D-glucosaminyl-(1,4)-[alpha-L-fucosyl-(1,6)]-N-acetyl-beta-D-glucosaminyl}asparagine (rxn17611, EC 2.4.1.68)
- UDP-xylose + GnGn-GP <=> UDP + 2 H+ + GnGnX-GP (rxn17627, EC 2.4.2.38)
- GUANOSINE_DIPHOSPHATE_FUCOSE + GnGn-GP <=> GDP + 2 H+ + N(4)-{N-acetyl-beta-D-glucosaminyl-(1,2)-alpha-D-mannosyl-(1,3)-[N-acetyl-beta-D-glucosaminyl-(1,2)-alpha-D-mannosyl-(1,6)]-beta-D-mannosyl-(1,4)-N-acetyl-beta-D-glucosaminyl-(1,4)-[alpha-L-fucosyl-(1,3)]-N-acetyl-beta-D-glucosaminyl}asparagine (rxn27514, EC 2.4.1.214, 2.4.1.214-)